Multiple Single-Cell Genomes Provide Insight into Functions of Uncultured Deltaproteobacteria in the Human Oral Cavity
Multiple Single-Cell Genomes Provide Insight into Functions of Uncultured Deltaproteobacteria in the Human Oral Cavity. Alisha G. Campbell, et al. PLoS One. 2013;8(3):e59361. PMC3608642, Figure 4

EMP, Embden-Meyerhof pathway. APS, adenosine 5′-phosphosufate. Bd, cytochrome bd. C3, cytochrome family III. Hmc, high-molecular-weight cytochrome c. Dsr, complex DsrMKJOP. QMO, QmoABC complex. RNF, Rnf-type complex I. Complex I, Nuo-type complex I (missing periplasmic components are denoted by a red X. H2ase, hydrogenase. PEP, phosphoenolpyruvatye. PFL, pyruvate formate lyase. POR, pyruvate ferredoxin oxidoreductase. TRAP, tripartite ATP-independent periplasmic. MATE, multidrug and toxic compound extrusion. Tox/AntiTox, killer gene system.

Text mining of the figure suggests these Homo sapiens genes: TOX, POR, 100187907
